AKAP8 protein (gene AKAP8, UniProt A7MB37, BMDBP02409)

Organism: Bos taurus
Type: enzyme
General function: Involved in DNA binding

Associated metabolites
Zinc